Organism: Homo sapiens

Regulation collected from pathway and interaction resources:
1. Binding partners, no direction known: SEPTIN12 [IntAct, Lit-BM-17; PMID 25775403]; [this gene product] [HINT, HPRD; PMID 10373309, 36949045]

Intercellular roles and location: intracellular, transmembrane, transmembrane predicted

Target: SPAG4
Identifier: Q9NPE6
Protein name: Sperm-associated antigen 4 protein